A drug

Properties:
* Formula: C12H12N2O2S
* Exact mass: 248.0619
* Mol weight: 248.3009

Efficacy:
* Antibacterial (leprostatic)

Diseases:
* Acne vulgaris
* Dermatitis herpetiformis
* Leprosy

Targets:
* dihydropteroate synthase

Pathways of the targets:
* Folate biosynthesis (ko00790)

Metabolism:
* Enzyme: CYP2E1, CYP3A4

Interactions:
* DDI search

Class:
* Metabolizing enzyme substrate
* DG02855  CYP2E1 substrate
* DG01633  CYP3A/CYP3A4 substrate
* DG02913  CYP3A4 substrate

The drug described above: Dapsone (USP)
KEGG drug D00592
Also called: Diaphenylsulfone (JAN); Aczone (TN)

Products:
* DAPSONE (ANI Pharmaceuticals) ,

Classification:
* Anatomical Therapeutic Chemical (ATC) classification > D DERMATOLOGICALS > D10 ANTI-ACNE PREPARATIONS > D10A ANTI-ACNE PREPARATIONS FOR TOPICAL USE > D10AX Other anti-acne preparations for topical use > D10AX05 Dapsone
* Anatomical Therapeutic Chemical (ATC) classification > J ANTIINFECTIVES FOR SYSTEMIC USE > J04 ANTIMYCOBACTERIALS > J04B DRUGS FOR TREATMENT OF LEPRA > J04BA Drugs for treatment of lepra > J04BA02 Dapsone
* USP drug classification > Antimycobacterials > Antimycobacterials, Other > Dapsone
* USP drug classification > Dermatological Agents > Topical Anti-infectives > Antibacterials, dermatological > Dapsone
* Therapeutic category of drugs in Japan > 2  Agents affecting individual organs > 26  Epidermides > 269  Miscellaneous > 2699  Others
* Therapeutic category of drugs in Japan > 6  Agents against pathologic organisms and parasites > 62  Chemotherapeutics > 623  Leprostatics > 6231  Sulfones
* Drug groups > Metabolizing enzyme substrate > DG02855  CYP2E1 substrate
* Drug groups > Metabolizing enzyme substrate > DG01633  CYP3A/CYP3A4 substrate > DG02913  CYP3A4 substrate
* Antimicrobials > Antibacterials > Folic acid biosynthesis inhibitor > Diaminodiphenyl sulfone
* Drug metabolizing enzymes and transporters [br08309.html] > Drug metabolizing enzymes
* Pharmacogenomic biomarkers [br08341.html] > Polymorphisms and mutations affecting drug response
* Prodrugs [br08324.html]

Comment:
* Diaminodiphenylsulfone derivative
* Individuals with glucose-6-phosphate dehydrogenase (G6PD) deficiency are more prone to hemolysis with the use of Dapsone.
* Suppression of dermatitis herpetiformis
* Same as: C07666
* Therapeutic category: 2699 6231
* ATC code: D10AX05 J04BA02
* Product: D00592<JP/US>

Cross-references:
* CAS: 80-08-0
* PubChem: 7847658
* ChEBI: 4325
* LigandBox: D00592
* NIKKAJI: J4.247A
